methylmercury cysteine
Mus musculus, Comparative Toxicogenomics Database, MeSH C030589

Methylmercury cysteine results in decreased expression of mRNA:
- Birc5, Bloc1s3, C1qb, Cd37, Cdc14a, Cetn3, Ddx60, Dnmt3a, Dsg1a, Fam50b, Hexim2, Htr1b, Igk, Irf6, Ms4a12, Ncoa5, Or2a25, Or4c126, Plekhb1, Prmt9, Prune2, Rin2, Rnf166, Stap2, Stt3a, Suz12, Tbx6, Tex101, Trim13, Ttc4, Wdfy1, Zfp451, Zkscan5 (PMID 19465457)

Methylmercury cysteine results in increased expression of mRNA:
- Adgrg5, Angpt1, Ankrd26, Arc, Atp8a1, Gpa33, Impdh1, Mgrn1, Nfam1, Or10ag60, Or51a5, Pfdn6, Rhox9, Rnf113a1, Rpl18, Txn1, Vipr2, Zfp558 (PMID 19465457)

Methylmercury cysteine affects the expression of mRNA:
- Slc22a12 (PMID 19465457)

Interactions in context:
- SLC6A14 protein results in increased uptake of methylmercury cysteine (PMID 16926263)
- SLC6A14 protein results in increased uptake of methylmercury cysteine analog (PMID 16926263)
